N6-acetyl-L-lysine (cpd24585) in ModelSEED biochemistry

formula C8H16N2O3, charge 0, mass 188.0; SMILES CC(=O)NCCCC[C@H]([NH3+])C(=O)[O-]; InChIKey DTERQYGMUDWYAZ-ZETCQYMHSA-N

Synonyms: epsilon-N-acetyl-L-lysine

MetaCyc CPD-567

Formed in:
- Acetylated-histones <=> N6-acetyl-L-lysine + Deacetylated-histones (rxn18178, EC 3.5.1.98)
- Acetyl-CoA + L-Lysine <=> CoA + H+ + N6-acetyl-L-lysine (rxn20056, EC 2.3.1.32)
- L-Lysine + Acetylphosphate => Phosphate + H+ + N6-acetyl-L-lysine (rxn20060, EC 2.3.1.32)
Consumed in:
- 2-Oxoglutarate + N6-acetyl-L-lysine <=> L-Glutamate + 2-Oxo-6-acetamidocaproate (rxn19024, EC 2.6.1.-)